Candidate Homo sapiens genes, from OCR of the figure and alias matching: IGF1, HGF, SRC, TSC2, MTOR
Candidate Mus musculus genes, from OCR of the figure and alias matching: Igf1, Hgf, Src, Tsc2, Mir206, Mtor

Caption: FAK involvement in rhabdomyosarcoma. (A) FAK is phosphorylated and activated upon binding of growth factors to the RTK receptors and integrins activation. Phosphorylated FAK promotes cell growth and protein synthesis and blocks apoptosis through activation of PI3K-AKT-mTOR signaling. The FAK–Src complex (i) induces the ERK1/2 pathway, leading to the reduction of phosphorylated TSC2 which results in increased mTOR activity; and (ii) blocks TSC2 directly. (B) In rhabdomyosarcoma, MET, which is a transcriptional target of PAX3-FOXO1 (P3F), is overexpressed and induces signal cascades, promoting motility and invasion also through FAK activation. In these tumor cells, the “MyomiRs” miR-1/miR-206 are downregulated and when forcedly expressed, they target MET mRNA and block its translation, resulting in a block of invasion and motility. Figure realized with BioRender.com.
Paper: FAK Signaling in Rhabdomyosarcoma. Clara Perrone, et al. Int J Mol Sci. 2020 Nov;21(22):8422. PMC7697003, F4
Pathway figure: FAK involvement in rhabdomyosarcoma
